Metabolic changes of key central carbon pathways in the leaves of Scotia tomato seedlings treated with pyroligneous acid (PA) under aluminum (Al) stress
Coordinated Regulation of Central Carbon Metabolism in Pyroligneous Acid-Treated Tomato Plants under Aluminum Stress. Raphael Ofoe, et al. Metabolites. 2023 Jun;13(6). PMC10303050, F7

Overview of metabolic changes of key central carbon pathways in the leaves of Scotia tomato seedlings treated with pyroligneous acid (PA) under aluminum (Al) stress. Ru5P, ribulose-5-phosphate; 3PGA, 3-phosphoglyceric acid; G3P, glyceraldehyde-3-phosphate; F1,6BP, fructose-1,6-bisphosphate; F6P, fructose-6-phosphate; E4P, erythrose-4-phosphate; Se7BP, sedoheptulose-1,7-bisphosphate; Se7P, sedoheptulose-7-phosphate; R5P, ribose-5-phosphate; RuBP, ribulose-1,5-bisphosphate; G6P, glucose-6-phosphate; DHAP, dihydroxyacetone phosphate; 2PG, 2-phosphoglyceric acid; PEP, phosphoenolpyruvic acid; 6PGlu, 6-phosphogluconate; Xu5P, xylulose-5-phosphate; NADP, nicotinamide adenine dinucleotide phosphate; FMN, flavin mono-nucleotides; FAD, flavin adenine dinucleotide; ADP, adenosine diphosphate; ATP, adenosine triphosphate. The red colour of the metabolic pattern represents a lower concentration, and the green colour represents a higher concentration of a particular metabolite. The treatments that match the corresponding colour patterns were arranged from left to right as control (C), 1 mM Al (1), 4 mM Al (4), 0.25% PA (A), 0.25% PA + 1 mM Al (A1), 0.25% PA + 4 mM Al (A4), 1% PA (B), 1% PA + 1 mM Al (B1) and 1% PA + 4 mM Al (B4)

Text mining of the figure suggests these Homo sapiens genes: PAEP, PREP, PTPN22, ATP8A2, FMN1, BRCA2, FANCD2, PSEN1, WDTC1, IGBP1, ADRA1D, B3GNT2, TUBB3, AP4B1, BHLHE23
